Organism: Homo sapiens
Assembly: Heterododecamer

Components:
IRAK2 (Interleukin-1 receptor-associated kinase-like 2, UniProt O43187), 4 copies
IRAK1 (Interleukin-1 receptor-associated kinase 1, UniProt P51617), 4 copies
MYD88 (Myeloid differentiation primary response protein MyD88, UniProt Q99836), 6 copies
IRAK4 (Interleukin-1 receptor-associated kinase 4, UniProt Q9NWZ3), 4 copies

EC: 2.7.11.1
Rhea reactions: RHEA:17989, RHEA:46608
Reactome: R-HSA-193874
PDB structures: 6I3N, 3MOP
EMDB maps: EMD-4405
Evidence: biological system reconstruction evidence based on inference from background scientific knowledge used in manual assertion (ECO:0005547)
References: PMID 37602973, PMID 36865541, PMID 30256449, PMID 38605168, PMID 20485341, PMID 38961291

Complex: Myddosome core complex
Complex Portal accession: CPX-10281
Also called: IRAK:IRAK2:IRAK4:MyD88 complex

Innate immune signalling platform which transmits inflammatory signals as a result of TLR/IL1R (P14778) activation to promote proinflammatory responses. Myddosome assembly occurs in a stepwise manner in which MyD88 recruits IRAK4, and the intermediary MyD88:IRAK4 complex recruits and binds IRAK1/IRAK2 drawing IRAKs' kinase domains closer, allowing for phosphorylation and activation. IRAK1/IRAK2 subsequently enables binding to TRAF6 (Q9Y4K3), which is vital for recruiting transcription factors in the NFKB and MAPK pathways to elicit expression of proinflammatory cytokines. Myddosome assembly is tightly-regulated by IRAK4 and occurs in a context-specific manner with all components playing substantial roles in scaffolding. Myddosome size, number and assembly speed governs the intensity of the inflammatory response. Myddosome-mediated proinflammatory responses are determined by IRAK4 activity but IRAK4 is also capable of indirectly inhibiting myddosome signalling thereby forming a negative feedback loop. Uncontrolled myddosome activation is linked to cancers caused by gain-of-function mutations.

Properties: The complex is arranged in approximately four layers starting with six MyD88 death domains (DD) arranged in two rings providing the platform for the recruitment of two more layers of four IRAK4s and four IRAK1/IRAK2s. IRAK1 and IRAK2 C-terminals contain TRAF6 binding motifs for the recruitment of TRAF6 and activating downstream signalling. TIR-TIR interactions between dimeric IL1R or TLR and MyD88, leads to small and unstable MyD88 oligomer formation at the plasma membrane. MyD88 oligomers grow upon receptor activation, move to the cytosol and at a set size threshold, are stabilized by IRAK4 through interaction with its DD. The MyD88:IRAK4 complex then recruits IRAK1/IRAK2 through trans-autophosphorylation. IRAK4 mediates phosphorylation to allow IRAK1 activation, followed by further auto-phosphorylation in its proline-serine-threonine (ProST) domains initiating signalling. In humans, IRAK1 has a more prominent role, with IRAK2 appearing to be redundant, however their recruitment to the myddosome is complex with the possibility of either one or both present, and their downstream cytokine production is also context-specific.

Gene Ontology: toll-like receptor signaling pathway (GO:0002224); MyD88-dependent toll-like receptor signaling pathway (GO:0002755); interleukin-1-mediated signaling pathway (GO:0070498); NLRP3 inflammasome complex assembly (GO:0044546); cytosol (GO:0005829); regulation of MAP kinase activity (GO:0043405); canonical NF-kappaB signal transduction (GO:0007249); protein serine/threonine kinase activity (GO:0004674); serine/threonine protein kinase complex (GO:1902554)